MNXR196248: dTDP-D-olivose:3A-deolivosylpremithramycin-B D-olivosyltransferase

Reaction: 3A-Deolivosylpremithramycin B (MNXM1363395) + dTDP-D-olivose (MNXM2670) = Premithramycin B (MNXM1372564) + dTDP (MNXM152) + 3 H(+) (MNXM1)
Mass and charge balanced.
Compounds:
- 3A-Deolivosylpremithramycin B (MNXM1363395; chebi:81905), C47H62O21, charge 0, SMILES CO[C@@H]1C(O)=C(C(C)=O)C(=O)[C@@]2(O[C@H]3C[C@@H](O[C@H]4C[C@@H](O[C@H]5C[C@](C)(O)[C@H](O)[C@@H](C)O5)[C@@H](O)[C@@H](C)O4)[C@H](O)[C@@H](C)O3)C(=O)C3=C(O)C4=C(O)C(C)=C(O[C@H]5C[C@@H](O)[C@H](O)[C@@H](C)O5)C=C4C=C3C[C@@H]12
- dTDP-D-olivose (MNXM2670; chebi:29729), C16H26N2O14P2, charge 0, SMILES CC1=CN([C@H]2C[C@H](O)[C@@H](COP(=O)(O)OP(=O)(O)O[C@@H]3C[C@@H](O)[C@H](O)[C@@H](C)O3)O2)C(=O)NC1=O
- Premithramycin B (MNXM1372564; chebi:32050), C53H72O24, charge 0, SMILES CO[C@@H]1C(O)=C(C(C)=O)C(=O)[C@@]2(O[C@H]3C[C@@H](O[C@H]4C[C@@H](O[C@H]5C[C@](C)(O)[C@H](O)[C@@H](C)O5)[C@@H](O)[C@@H](C)O4)[C@H](O)[C@@H](C)O3)C(=O)C3=C(O)C4=C(O)C(C)=C(O[C@H]5C[C@@H](O[C@H]6C[C@@H](O)[C@H](O)[C@@H](C)O6)[C@H](O)[C@@H](C)O5)C=C4C=C3C[C@@H]12
- dTDP (MNXM152; chebi:58369), C10H13N2O11P2, charge -3, SMILES CC1=CN([C@H]2C[C@H](O)[C@@H](COP(=O)([O-])OP(=O)([O-])[O-])O2)C(=O)NC1=O
- H(+) (MNXM1; mnx:PROTON), H, charge 1, SMILES [H+]
EC numbers: 2.4.1; 2.4.1.-

The same reaction in each source database:
- KEGG R09352 (dTDP-D-olivose:3A-deolivosylpremithramycin-B D-olivosyltransferase): 3A-Deolivosylpremithramycin B + dTDP-D-olivose <=> Premithramycin B + dTDP
- MetaCyc RXN-13381: 3A-deolivosylpremithramycin B + dTDP-alpha-D-olivose => premithramycin B + dTDP + H+
